Functional roles, each with the reactions it catalyses.

Glucosamine--fructose-6-phosphate aminotransferase [isomerizing] (EC 2.6.1.16)
  rxn00555: L-Glutamine + D-fructose-6-phosphate <=> L-Glutamate + D-Glucosamine phosphate
Glucosamine 6-phosphate N-acetyltransferase (EC 2.3.1.4)
  rxn01483: Acetyl-CoA + D-Glucosamine phosphate <=> CoA + H+ + N-Acetyl-D-glucosamine 6-phosphate
Phosphoacetylglucosamine mutase (EC 5.4.2.3)
  rxn01505: N-Acetyl-D-glucosamine 6-phosphate <=> N-Acetyl-D-glucosamine1-phosphate
Glucosamine-1-phosphate N-acetyltransferase (EC 2.3.1.157)
  rxn00293: UTP + H+ + N-Acetyl-D-glucosamine1-phosphate <=> PPi + UDP-N-acetylglucosamine
  rxn03638: Acetyl-CoA + D-Glucosamine1-phosphate <=> CoA + H+ + N-Acetyl-D-glucosamine1-phosphate
N-acetylglucosamine-1-phosphate uridyltransferase (EC 2.7.7.23)
  rxn00293: UTP + H+ + N-Acetyl-D-glucosamine1-phosphate <=> PPi + UDP-N-acetylglucosamine
  rxn03638: Acetyl-CoA + D-Glucosamine1-phosphate <=> CoA + H+ + N-Acetyl-D-glucosamine1-phosphate
N-acetylglucosamine-1-phosphate uridyltransferase eukaryotic (EC 2.7.7.23)
  rxn00293: UTP + H+ + N-Acetyl-D-glucosamine1-phosphate <=> PPi + UDP-N-acetylglucosamine
UDP-N-acetylglucosamine 1-carboxyvinyltransferase (EC 2.5.1.7)
  rxn00461: UDP-N-acetylglucosamine + Phosphoenolpyruvate <=> Phosphate + UDP-N-acetylglucosamine enolpyruvate
UDP-N-acetylenolpyruvoylglucosamine reductase (EC 1.1.1.158)
  rxn02285: NADPH + H+ + UDP-N-acetylglucosamine enolpyruvate => NADP + UDP-MurNAc
Phosphoglucosamine mutase (EC 5.4.2.10)
  rxn01485: D-Glucosamine1-phosphate <=> D-Glucosamine phosphate

The SEED subsystem above is UDP-N-acetylmuramate from Fructose-6-phosphate Biosynthesis.
Class: Cell Wall and Capsule